HOXA10 (Homo sapiens): relations recorded in Comparative Toxicogenomics Database
This database curates links between chemicals and genes. Its gene-to-gene pairs are inferred by rule, often only because both genes are linked to the same chemical, so the cited papers may not show a direct effect.

HOXA10 controls expression of GABRP [PMID 20103740].
HOXA10 has its expression controlled by HOXA10-AS [PMID 33656867]; VDR [PMID 16632680].
HOXA10 has its state changed by ADIPOQ [PMID 15236964, 15890768, 19081562]; AKR1C3 [PMID 15236964, 15890768, 19010312, 20036328]; BMP15 [PMID 15236964, 15890768, 22366471]; BMP2 [PMID 15236964, 15890768, 23313114]; CGA [PMID 15236964, 15890768, 19501113, 20378682, 22451503]; CGB3 [PMID 8263139, 15236964, 15890768, 18191855, 19368227, 20130263 and 3 more]; CGB5 [PMID 8263139, 15236964, 15890768, 18191855, 19368227, 20130263 and 3 more]; CGB8 [PMID 8263139, 15236964, 15890768, 18191855, 19368227, 20130263 and 3 more]; COMT [PMID 15236964, 15288375, 15890768]; CYP19A1 [PMID 9435150, 15236964, 15890768, 16024248, 16030167, 16054388 and 5 more]; CYP1A1 [PMID 15236964, 15890768, 31374317]; CYP2C19 [PMID 9714305, 15236964, 15890768]; ESR1 [PMID 15236964, 15890768, 16061840]; ESRRA [PMID 15236964, 15890768, 20351196]; FGF8 [PMID 15236964, 15890768]; FGF9 [PMID 15236964, 15890768, 22798350]; FSHB [PMID 8263139, 15236964, 15890768, 17028438, 18535249, 19081562 and 13 more]; GDF9 [PMID 15236964, 15890768, 22366471]; HSD17B1 [PMID 15236964, 15890768, 16054388, 18855374]; HSD17B12 [PMID 15236964, 15890768, 16166196, 17280614, 17641292]; HSD17B2 [PMID 15236964, 15890768, 16054388]; HSD17B4 [PMID 15236964, 15890768, 16054388]; HSD17B7 [PMID 15236964, 15890768, 16054388]; IGF1 [PMID 15236964, 15890768, 17656051, 19081562, 21239528, 21315524 and 3 more]; IGF2 [PMID 15236964, 15890768, 24055520].
HOXA10 has its state changed by LHB [PMID 8263139, 15236964, 15890768, 19394185, 23433069]; NAMPT [PMID 15236964, 15890768, 23315983]; PRL [PMID 2943108, 12650681, 15236964, 15890768]; SULT1E1 [PMID 15236964, 15890768]; TGFB1 [PMID 15236964, 15890768, 18635743]; TNF [PMID 15236964, 15890768, 16030167].
HOXA10 is affected by 17beta-estradiol [PMID 15236964, 15890768, 16632680, 21705055]; Copper [PMID 32004626]; N(alpha)-methyl-L-tryptophan [PMID 31054353]; S-(1,2-dichlorovinyl)-L-cysteine [PMID 33725128]; aflatoxin B1 [PMID 27153756]; all-trans-retinoic acid [PMID 17218384]; amosite asbestos [PMID 29626692]; aristolochic acid A [PMID 33212167]; arsenite(3-) [PMID 23974009]; benzo[a]pyrene [PMID 27901495]; bisphenol A [PMID 16632680, 17093138, 20181937, 23590724, 25181051, 31601247]; butanal [PMID 26079696]; cadmium dichloride [PMID 26472689]; calcitriol [PMID 16632680]; cisplatin [PMID 27392435]; cobalt dichloride [PMID 19376846]; crocidolite asbestos [PMID 29626692]; diethylstilbestrol [PMID 15236964, 15890768, 16632680]; estrogen [PMID 21670700, 32004626]; fulvestrant [PMID 31601247]; genistein [PMID 16632680, 16985261]; lead(0) [PMID 32004626]; medroxyprogesterone acetate [PMID 16632680, 21670700]; methoxychlor [PMID 15890768, 16632680]; mifepristone [PMID 21670700].
HOXA10 is affected by progesterone [PMID 18037150, 32004626]; sodium arsenite [PMID 14989901, 20371982, 37682722]; testosterone [PMID 16632680]; thapsigargin [PMID 29453283]; valproic acid [PMID 29154799].
HOXA10 is in a complex with ESR1; ESR2; NCOA1; VDR.